MNXR199919: reaction in the MetaNetX namespace

Reaction: sucrose + isomaltose = isomaltotriose + D-fructose
Mass and charge balanced.
Compounds:
- sucrose (MNXM1104180; chebi:17992), C12H22O11, charge 0, SMILES OC[C@H]1O[C@@](CO)(O[C@H]2O[C@H](CO)[C@@H](O)[C@H](O)[C@H]2O)[C@@H](O)[C@@H]1O
- isomaltose (MNXM1107787; chebi:28189), C12H22O11, charge 0, SMILES OC[C@H]1O[C@H](OC[C@H]2OC(O)[C@H](O)[C@@H](O)[C@@H]2O)[C@H](O)[C@@H](O)[C@@H]1O
- isomaltotriose (MNXM1106015; chebi:27649), C18H32O16, charge 0, SMILES OC[C@H]1O[C@H](OC[C@H]2O[C@H](OC[C@H]3OC(O)[C@H](O)[C@@H](O)[C@@H]3O)[C@H](O)[C@@H](O)[C@@H]2O)[C@H](O)[C@@H](O)[C@@H]1O
- D-fructose (MNXM1363862; chebi:37721), C6H12O6, charge 0, SMILES OC[C@H]1OC(O)(CO)[C@@H](O)[C@@H]1O
EC numbers: 2.4.1.ev

The same reaction in each source database:
- MetaCyc RXN-23251: sucrose + isomaltose => D-fructofuranose + isomaltotriose
